Pathway figure: 4-1BB-p38 MAPK-Dkk1 signaling pathway in BMSCs of aged mice
Paper: Activation of 4-1BB signaling in bone marrow stromal cells triggers bone loss via the p-38 MAPK-DKK1 axis in aged mice. Daqian Wan, et al. Exp Mol Med. 2021 Apr;53(4):654-666. PMC8102492, F7
Text mining of the figure suggests these Homo sapiens genes: DKK1, APC, LRP6, LRP5

Caption: When 4-1BBL binds to 4-1BB on BMSCs from aged mice, 4-1BB signaling is activated so that p38 MAPK is phosphorylated. DKK1 expression is upregulated in response to p38 MAPK phosphorylation. DKK1 blocks Wnt/β-catenin signaling pathway and then dampens the BMSC osteogenic differentiation potential of aged mice.
